Curated chemical-gene interactions, Comparative Toxicogenomics Database
Organism: Canis lupus familiaris

Effects on cell and tissue processes:
- the compound results in increased monoatomic ion transport, in Kidney, Epithelial Cells, Cell Line (PMID 14580365)

Compound: butaprost (MeSH C048491)
